Pathway: fatty acid biosynthesis
Organism: Chromobacterium violaceum (strain ATCC 12472 / DSM 30191 / JCM 1249 / CCUG 213 / NBRC 12614 / NCIMB 9131 / NCTC 9757 / MK)

Class: Lipid metabolism

Member: Beta-ketoacyl-[acyl-carrier-protein] synthase III, gene fabH (CV_3416), UniProt Q7NSK7, EC 2.3.1.180
  malonyl-[ACP] + acetyl-CoA + H(+) = 3-oxobutanoyl-[ACP] + CO2 + CoA [RHEA:12080]
  Location: Cytoplasm
  Evidence for the pathway: by sequence model
